Organism: Staphylococcus saprophyticus subsp. saprophyticus ATCC 15305
Source: RegPrecise 3
Regulator type: Transcription factor
Regulation mode: repressor
Size: 4 genes in 2 operons
Method: comparative genomics reconstruction; positions are relative to the first gene's start codon

Regulated operons:
- mntH. Site: TTTTTAGGTTGACCTAATAA at -73 (score 6.3). Genes: mntH (SSP1685): Mn2+/Fe2+ transporter, NRAMP family.
- mntA-mntB-mntC. Site: AAATTAGGTTAGCCTAAAAA at -40 (score 6.2). Genes: mntA (SSP2086): manganese ABC transport system ATPase component MntA; mntB (SSP2087): manganese ABC transport system membrane protein MntB; mntC (SSP2088): manganese ABC transport system substrate-binding protein MntC.

Regulon: MntR regulon
Biological process: Manganese homeostasis
Effector: Manganese ion, (Mn2+)
Regulator family: DtxR
Regulator locus tag: SSP2085
Regulog: MntR - Staphylococcaceae
